# Erythropoietin (EPO, UniProt P01588)

Organism: Homo sapiens

## Reactions it takes part in
hypoxia-inducible factor-1α => Erythropoietin

## Regulation
[Erythropoietin:Erythropoietin receptor:1-phosphatidylinositol 4,5-bisphosphate phosphodiesterase gamma-1:Tyrosine-protein kinase JAK2:Tyrosine-protein phosphatase non-receptor type 6] activates (+) STAT5A homodimer complex
1-phosphatidylinositol 4,5-bisphosphate phosphodiesterase gamma-1 activates (+) [Erythropoietin:Erythropoietin receptor:1-phosphatidylinositol 4,5-bisphosphate phosphodiesterase gamma-1:Tyrosine-protein kinase JAK2:Tyrosine-protein phosphatase non-receptor type 6]
STAT5A homodimer complex activates (+) [Erythropoietin:Erythropoietin receptor:1-phosphatidylinositol 4,5-bisphosphate phosphodiesterase gamma-1:Tyrosine-protein kinase JAK2:Tyrosine-protein phosphatase non-receptor type 6]
[Erythropoietin:Erythropoietin receptor:1-phosphatidylinositol 4,5-bisphosphate phosphodiesterase gamma-1:Tyrosine-protein kinase JAK2:Tyrosine-protein phosphatase non-receptor type 6] activates (+) SHC-transforming protein 1

## Function
Erythropoietin is the principal hormone involved in the regulation of erythrocyte differentiation and the maintenance of a physiological level of circulating erythrocyte mass.